TIGD4 (tigger transposable element derived 4)
Signalling relations curated in SPIKE. Organism: Homo sapiens.

Upstream: ATM regulates (effect not stated) TIGD4 by phosphorylation [Matsuoka 2007, PMID 17525332]